Furthermore, under the tandem mass spectrometry positive scan mode condition, the parent compound GLB was detected as protonated molecular ions at m/z 499 ([M+H]+) and sodium adduct (520, [M+Na]+), and fragment ion m/z 441, respectively ()
Quantitative and qualitative analysis of the novel antitumor 1,3,4-oxadiazole derivative (GLB) and its metabolites using HPLC-UV and UPLC-QTOF-MS. Pu Li, et al. Sci Rep. 2015;5:11906. PMC4493701, F4

Furthermore, under the tandem mass spectrometry positive scan mode condition, the parent compound GLB was detected as protonated molecular ions at m/z 499 ([M+H]+) and sodium adduct (520, [M+Na]+), and fragment ion m/z 441, respectively (). The metabolite M1 was detected as protonated molecular ions at m/z 529 ([M+H]+) and sodium adduct (m/z 553, [M+Na]+), and fragment ions m/z 457, 449, 435 and 401, respectively. These molecular ions were 32–34 Da (2O or 2OH) higher compared to the parent compound, may suggest modification of adding two hydroxyl groups into the molecule (). Therefore, M1 was tentatively identified as the di-hydroxylated metabolite and its possible metabolic pathway might be the di-hydroxylating reaction in phase I metabolism. On the other hand, the metabolite M2 produced protonated molecular ions at m/z 515 ([M+H]+), m/z 537 ([M+Na]+), and fragment ions at m/z 457, 437 and 413, respectively. The molecular ions were 16–17 Da (O or OH) higher than the parent compound (), suggesting modification might be added one hydroxyl group into the parent molecule. Therefore, M2 could be tentatively identified as a hydroxylated metabolite. These results indicated that fragmentation pathway of GLB, M1 and M2 to support the metabolic site location, suggesting that di-hydroxylation (M1) and hydroxylation (M2) metabolisms might be the major metabolic pathways in rats. Furthermore, the present results showed that both of M1 and M2 had fragment ions at m/z 457, which might be attributed to the hydroxylation of the fructose group fraction ().
